# Slc11a2 (solute carrier family 11 (proton-coupled divalent metal ion transporters), member 2)

Organism: Mus musculus
Source: PhosphoSitePlus regulatory sites

Modified sites with a known effect (1):
- S43 phosphorylation: LPHSTGDsEEPFTTY | function: activity, induced | note: iron uptake | PMID 27681840

Protein type: Membrane protein, integral; Membrane protein, multi-pass; Transporter; Transporter, SLC family
UniProt: P49282
